NR5A1 (nuclear receptor subfamily 5, group A, member 1)
Signalling relations curated in SPIKE. Organism: Homo sapiens.

Downstream: NR5A1 activates (+) GNRHR by transcription regulation [Cheng 2005, PMID 15561800]
Interacts with: NCK1 [PMID 17474147]; FOXL2 [PMID 17192407]; PIK3R1 [PMID 17474147]; PITX1 (IP) [PMID 16189514]; GRB2 [PMID 17474147]; NRIP1 (IP) [PMID 16189514]; PNRC2 (IP) [PMID 11574675, 16189514]; EDF1 (IP) [PMID 16189514]; SLK [PMID 17474147]; CRK [PMID 17474147]; FYN [PMID 17474147]; SOX9 [PMID 9774680]; AHSA1 [PMID 17474147]